Hippo pathway in mesothelioma cells
Targeting YAP in malignant pleural mesothelioma. Wen‐Qian Zhang, et al. J Cell Mol Med. 2017 Nov;21(11):2663-2676. PMC5661117, F8

Diagram of the Hippo pathway in mesothelioma cells. Activated NF2 turns on Hippo kinase activity. With the genetic inactivation of Hippo kinases, YAP enters the cell nucleus instead of being phosphorylated, and promotes Hippo downstream gene transcription, cell proliferation and metastasis. Verteporfin disrupts the formation of the YAP–TEAD complex by specific binding to YAP and changing its conformation, thereby blocking the transcription of downstream genes (such as CTGF and AREG), then inhibiting the mesothelioma cell proliferation and metastasis. RhoA/ROCK signaling enhances YAP activity through inhibiting LATS1/2 and other undefined pathways. Rho/ROCK inhibitor GSK269962A prevents the activation of YAP by Rho/ROCK.

Text mining of the figure suggests these Homo sapiens genes: NF2, LATS1, LATS2, SAV1, RHO, MST1, AREG
Text mining of the figure suggests these Mus musculus genes: Nf2, Lats1, Lats2, Sav1, Rho, Mst1, Areg
